Ligand: Ptpn11
Organism: Mus musculus
Protein name: Tyrosine-protein phosphatase non-receptor type 11

Receptors in cell-cell communication lists:
- Ros1 (Proto-oncogene tyrosine-protein kinase ROS): listed by CellTalkDB; PMID 16885344